sema3e (ZFIN:ZDB-GENE-030131-7864)
Organism: Danio rerio
Type: Gene Ontology causal activity model

Annotated activities:
- sema3e acts causally upstream of or within sprouting angiogenesis [PMID 19422817]
- sema3e has neuropilin binding [PMID 31349972]